Cytidine Triphosphate
Rattus norvegicus, Comparative Toxicogenomics Database, MeSH D003570

Interactions in context:
- Cytidine Triphosphate affects the folding of [Tetrachlorodibenzodioxin binds to AHR protein] (PMID 1848756)
